MNXR191265: R04975

Reaction: (R)-1-aminopropan-2-ol (MNXM1107676) + 6 NH4(+) (MNXM729302) + cob(II)yrinate (MNXM741356) = Cobinamide (MNXM729643) + 7 H2O (WATER)
Not balanced or not checked.

The same reaction in each source database:
- ModelSEED rxn03385 (R04975): 6 NH3 + 1-Aminopropan-2-ol + Cobyrinate = 7 H2O + Cobinamide
- ModelSEED rxn15503 (R04975): 6 NH3 + 1-Aminopropan-2-ol + Cobyrinate = 7 H2O + Cobinamide
- ModelSEED rxn39476: 6 NH3 + Cobyrinate + 1-Aminopropan-2-ol = 7 H2O + Cobinamide
